RHEA:19869: glycine N-acyltransferase

Enzyme classification: EC 2.3.1.13, glycine N-acyltransferase
Equation: an acyl-CoA + glycine = an N-acylglycine + CoA + H(+)
Participants:
- an acyl-CoA [acyl-CoA(4−)]: CHEBI:58342; formula C22H31N7O17P3SR, charge -4; SMILES [1*]C(=O)SCCNC(=O)CCNC(=O)[C@H](O)C(C)(C)COP(=O)([O-])OP(=O)([O-])OC[C@H]1O[C@@H](n2cnc3c(N)ncnc32)[C@H](O)[C@@H]1OP(=O)([O-])[O-]
- glycine [glycine zwitterion]: CHEBI:57305; formula C2H5NO2, charge 0; SMILES [NH3+]CC(=O)[O-]
- an N-acylglycine [N-acylglycinate]: CHEBI:57670; formula C3H3NO3R, charge -1; SMILES [1*]C(=O)NCC(=O)[O-]
- CoA [coenzyme A(4−)]: CHEBI:57287; formula C21H32N7O16P3S, charge -4; SMILES CC(C)(COP(=O)([O-])OP(=O)([O-])OC[C@H]1O[C@@H](n2cnc3c(N)ncnc32)[C@H](O)[C@@H]1OP(=O)([O-])[O-])[C@@H](O)C(=O)NCCC(=O)NCCS
- H(+) [hydron]: CHEBI:15378; formula H, charge 1; SMILES [H+]
Reaction SMILES (left to right): [1*]C(=O)SCCNC(=O)CCNC(=O)[C@H](O)C(C)(C)COP(=O)([O-])OP(=O)([O-])OC[C@H]1O[C@@H](N2C=NC3=C2N=CN=C3N)[C@H](O)[C@@H]1OP(=O)([O-])[O-].[NH3+]CC(=O)[O-]>>[1*]C(=O)NCC(=O)[O-].CC(C)(COP(=O)([O-])OP(=O)([O-])OC[C@H]1O[C@@H](N2C=NC3=C2N=CN=C3N)[C@H](O)[C@@H]1OP(=O)([O-])[O-])[C@@H](O)C(=O)NCCC(=O)NCCS.[H+]
Status: approved, chemically balanced.
Gene Ontology function: GO:0047961 glycine N-acyltransferase activity
Cross-references: MetaCyc GLYCINE-N-ACYLTRANSFERASE-RXN; KEGG R00395
General form of 7 reaction(s):
- choloyl-CoA + glycine = glycocholate + CoA + H(+) (RHEA:14001)
- benzoyl-CoA + glycine = N-benzoylglycine + CoA + H(+) (RHEA:18493)
- phenylacetyl-CoA + glycine = phenylacetylglycine + CoA + H(+) (RHEA:27850)
- chenodeoxycholoyl-CoA + glycine = glycochenodeoxycholate + CoA + H(+) (RHEA:49788)
- a fatty acyl-CoA + glycine = an N-(fatty acyl)-glycine + CoA + H(+) (RHEA:64244)
- 2-hydroxybenzoyl-CoA + glycine = N-salicyloylglycine + CoA + H(+) (RHEA:89271)
- 3-methylbutanoyl-CoA + glycine = N-(3-methylbutanoyl)glycine + CoA + H(+) (RHEA:89275)

Enzymes curated in Swiss-Prot (11 proteins, 5 organisms):
- Bos taurus (Bovine): GLYAT, Glycine N-acyltransferase (Q2KIR7; experimental; PMID:1445276, PMID:22071172, PMID:457678)
- Homo sapiens (Human): GLYATL3, Glycine N-acyltransferase-like protein 3 (Q5SZD4; by similarity); GLYAT, Glycine N-acyltransferase (Q6IB77; curator inference; PMID:22475485, PMID:7802672); GLYATL2, Glycine N-acyltransferase-like protein 2 (Q8WU03; physiological direction left-to-right; experimental; PMID:20305126, PMID:22475485)
- Mus musculus (Mouse): Glyatl3, Glycine-N-acyltransferase-like protein 3 (E9Q5L8; experimental; PMID:27016726); Gm4952, Glycine N-acyltransferase-like protein (Q5FW57); Glyat, Glycine N-acyltransferase (Q91XE0; by similarity); Keg1, Glycine N-acyltransferase-like protein Keg1 (Q9DCY0)
- Pongo abelii (Sumatran orangutan) (Pongo pygmaeus abelii): GLYAT, Glycine N-acyltransferase (Q5RFP0; by similarity)
- Rattus norvegicus (Rat): Glyat, Glycine N-acyltransferase (Q5PQT3; by similarity); Keg1, Glycine N-acyltransferase-like protein Keg1 (Q9Z2Y0)

Literature: PMID:22475485, PMID:457678, PMID:931988, PMID:7802672
